Transcription factor: ZNF383 (zinc finger protein 383)
Species: Homo sapiens
Database: OmniPath curated transcription factor targets

Targets, with the resources that list them (1):
- JUN (Jun proto-oncogene, AP-1 transcription factor subunit): CollecTRI, DoRothEA, TRRUST; PMID 15964543
